nickel sulfate
organism not stated, Comparative Toxicogenomics Database, MeSH C029938

Interactions in context:
- CAT protein results in decreased susceptibility to nickel sulfate (PMID 16125158)
- BAY 11-7085 inhibits the reaction [[IFNG protein co-treated with nickel sulfate] results in increased expression of IL12A mRNA] (PMID 20525893)
- [IFNG protein co-treated with nickel sulfate] results in increased expression of IL12A mRNA (PMID 20525893)
- [IFNG protein co-treated with nickel sulfate] results in increased phosphorylation of MAPK8 protein (PMID 20525893)
- [IFNG protein co-treated with nickel sulfate] results in increased secretion of IL12A protein (PMID 20525893)
- [IFNG protein co-treated with nickel sulfate] results in increased secretion of IL12B protein (PMID 20525893)
- IFNG protein promotes the reaction [nickel sulfate results in increased secretion of IL12B protein] (PMID 20525893)
- IRF1 mRNA affects the reaction [[IFNG protein co-treated with nickel sulfate] results in increased expression of IL12A mRNA] (PMID 20525893)
- IRF1 mRNA affects the reaction [[IFNG protein co-treated with nickel sulfate] results in increased secretion of IL12A protein] (PMID 20525893)
- IRF1 mRNA affects the reaction [[IFNG protein co-treated with nickel sulfate] results in increased secretion of IL12B protein] (PMID 20525893)
- pyrazolanthrone inhibits the reaction [[IFNG protein co-treated with nickel sulfate] results in increased expression of IL12A mRNA] (PMID 20525893)
- SB 203580 inhibits the reaction [[IFNG protein co-treated with nickel sulfate] results in increased expression of IL12A mRNA] (PMID 20525893)
